Relations of Homo sapiens LRRN3 in Comparative Toxicogenomics Database, through Pathway Commons
Gene-to-gene relations here were derived automatically, often by joining two papers through a shared chemical. They need not mean that one gene acts on the other.

LRRN3 has its expression controlled by INS [PMID 28628672]; NOG [PMID 27188386].
LRRN3 has its state changed by ABCB1 [PMID 25728017, 28903495]; ALAD [PMID 16341691, 19515364, 20510440, 28903495, 30025905, 30081045]; ALDH2 [PMID 28212632, 28903495]; BACH1 [PMID 28903495, 36096218]; GCLM [PMID 25728017, 28903495]; GSTT1 [PMID 25728017, 28903495]; HECTD4 [PMID 28212632, 28903495]; MT2A [PMID 22005883, 28903495]; MYL2 [PMID 28212632, 28903495]; SLC11A2 [PMID 25483413, 28903495]; SLC4A7 [PMID 17687451, 28903495]; STIM1 [PMID 24953315, 28903495]; TRPC1 [PMID 24953315, 28903495]; VDR [PMID 19515364, 20692022, 23433214, 28903495].
LRRN3 is affected by 14-Deoxy-11,12-didehydroandrographolide [PMID 22101062]; 2-methylcholine [PMID 21179406]; 3-isobutyl-1-methyl-7H-xanthine [PMID 28628672]; Archazolid B [PMID 25218289]; N-methyl-4-phenylpyridinium [PMID 24810058]; S-(1,2-dichlorovinyl)-L-cysteine [PMID 35811015]; Zinc deficiency [PMID 18356318]; aflatoxin B1 [PMID 30157460]; all-trans-retinoic acid [PMID 21934132, 33167477]; aripiprazole [PMID 31476115]; atrazine [PMID 22378314]; belinostat [PMID 26272509, 27188386]; benzo[a]pyrene [PMID 27901495, 30157460, 30453624]; benzo[a]pyrene diol epoxide I [PMID 20382639]; benzo[e]pyrene [PMID 30157460]; bisphenol A [PMID 25181051, 28628672, 29275510, 30816183]; bisphenol F [PMID 28628672]; curcumin [PMID 17198877]; cytarabine [PMID 21198554]; dexamethasone [PMID 28628672]; diuron [PMID 35967413]; dorsomorphin [PMID 27188386]; doxorubicin [PMID 29803840]; entinostat [PMID 26272509, 27188386]; indometacin [PMID 28628672].
LRRN3 is affected by lead(0) [PMID 28903495]; lipopolysaccharide [PMID 35811015]; methapyrilene [PMID 30157460]; methotrexate [PMID 24449571]; methylmercury chloride [PMID 23179753, 26272509, 27188386, 28001369]; nickel atom [PMID 23195993]; ozone [PMID 31476115]; panobinostat [PMID 26272509, 26733615, 27188386]; phenylmercury acetate [PMID 27188386]; rotenone [PMID 29955902]; silicon dioxide [PMID 25895662]; temozolomide [PMID 31758290]; trichostatin A [PMID 24935251, 26272509, 27188386]; valproic acid [PMID 23179753, 24383497, 24935251, 25979313, 26272509, 27188386 and 1 more]; vorinostat [PMID 26272509, 27188386].